Relations of Homo sapiens SLC7A5 in Recon X, through Pathway Commons
Pathway Commons derived these pairs by rule from the database's reactions. Any PMIDs belong to those reactions, and may not test the pair.

SLC7A5 catalyses a step that follows the step catalysed by ABCA1 [PMID 200, 10574970, 12634921, 14770309, 14770310, 18195088 and 1 more]; ACE2 [PMID 10969042, 11384769, 11815627, 12634921, 14770309, 14770310 and 1 more]; ACY1 [PMID 2006156, 9518469, 14770309, 14770310]; ACY3 [PMID 8252036, 10837925, 14770309, 14770310]; ALDH1A3 [PMID 6884990, 12810727, 14770309, 14770310]; ALDH3A1 [PMID 6884990, 12810727, 14770309, 14770310]; ALDH3B1 [PMID 6884990, 12810727, 14770309, 14770310]; ALDH3B2 [PMID 6884990, 12810727, 14770309, 14770310]; AMT [PMID 6137189, 14770309, 14770310]; ANPEP [PMID 6126478, 12675513, 14770309, 14770310]; ARG1 [PMID 1008818, 14770309, 14770310]; ASL [PMID 3463959, 11747432, 12408190, 14770309, 14770310]; ASNS [PMID 2564390, 2886907, 14770309, 14770310]; ATG9B [PMID 14770309, 14770310, 18042542]; ATP1A1 [PMID 8833915, 9159180, 10456317, 14770309, 14770310]; ATP1A2 [PMID 8833915, 9159180, 10456317, 14770309, 14770310]; ATP1A3 [PMID 8833915, 9159180, 10456317, 14770309, 14770310]; ATP1A4 [PMID 8833915, 9159180, 10456317, 14770309, 14770310]; ATP1B1 [PMID 8833915, 9159180, 10456317, 14770309, 14770310]; ATP1B2 [PMID 8833915, 9159180, 10456317, 14770309, 14770310]; ATP1B3 [PMID 8833915, 9159180, 10456317, 14770309, 14770310]; ATP1B4 [PMID 8833915, 9159180, 10456317, 14770309, 14770310]; BAAT [PMID 11980911, 14770309, 14770310]; BCAT1 [PMID 6933702, 9165094, 12634921, 14770309, 14770310, 19035290]; BCKDHB [PMID 14770309, 14770310].
SLC7A5 catalyses a step that follows the step catalysed by BHMT [PMID 9281325, 14770309, 14770310]; BHMT2 [PMID 9281325, 14770309, 14770310]; BTD [PMID 7509806, 8001986, 12459313, 14770309, 14770310, 15059618]; CAD [PMID 6469715, 10347152, 14770309, 14770310]; CLTRN [PMID 14770309, 14770310, 15632147, 18195088, 18400692, 19657969]; CNDP1 [PMID 4026801, 4919261, 6993048, 12473676, 14770309, 14770310 and 1 more]; CNDP2 [PMID 964683, 4074331, 4919261, 6993048, 12473676, 12634921 and 4 more]; CPA1 [PMID 1309362, 1800960, 14770309, 14770310]; CPA2 [PMID 1309362, 1800960, 14770309, 14770310]; CPA6 [PMID 1309362, 1800960, 14770309, 14770310]; CTH [PMID 10727430, 14770309, 14770310, 15189131]; CYB5R1 [PMID 7515853, 11125020, 14770309, 14770310]; CYB5R3 [PMID 7515853, 11125020, 14770309, 14770310]; DPEP1 [PMID 964683, 4074331, 12634921, 14770309, 14770310, 19035290]; ENPP1 [PMID 3741411, 6884990, 10884298, 12239217, 12543708, 14770309 and 2 more]; FASN [PMID 911815, 1904693, 4424190, 6432599, 7690540, 7718542 and 27 more]; GATM [PMID 8547310, 14770309, 14770310]; GGCT [PMID 2570694, 14770309, 14770310]; GLUL [PMID 14770309, 14770310]; GOT1 [PMID 7113743, 14770309, 14770310, 15189131]; GPT [PMID 11863375, 14770309, 14770310]; GPT2 [PMID 11863375, 14770309, 14770310]; HACD1 [PMID 8602861, 8661012, 10395894, 10721716, 12634921, 14770309 and 3 more]; HACD2 [PMID 8602861, 8661012, 10395894, 10721716, 12634921, 14770309 and 3 more]; KYNU [PMID 9180257, 14770309, 14770310].
SLC7A5 catalyses a step that follows the step catalysed by LAP3 [PMID 1908238, 1931152, 6126478, 12634921, 12675513, 14770309 and 2 more]; LGSN [PMID 14770309, 14770310]; MTR [PMID 8968736, 9013615, 14770309, 14770310]; NME1 [PMID 1296212, 3003500, 4762917, 4797019, 4822504, 5059882 and 3 more]; NME1-NME2 [PMID 1296212, 3003500, 4762917, 4797019, 4822504, 5059882 and 3 more]; NME2 [PMID 1296212, 3003500, 4762917, 4797019, 4822504, 5059882 and 3 more]; NME3 [PMID 1296212, 3003500, 4762917, 4797019, 4822504, 5059882 and 3 more]; NME4 [PMID 1296212, 3003500, 4762917, 4797019, 4822504, 5059882 and 3 more]; NME5 [PMID 1296212, 3003500, 4762917, 4797019, 4822504, 5059882 and 3 more]; NME6 [PMID 1296212, 3003500, 4762917, 4797019, 4822504, 5059882 and 3 more]; NME7 [PMID 1296212, 3003500, 4762917, 4797019, 4822504, 5059882 and 3 more]; NOS3 [PMID 7545544, 7558036, 14770309, 14770310, 18042542]; NUDT12 [PMID 3741411, 6884990, 10884298, 12239217, 12543708, 14770309 and 2 more]; OGDH [PMID 3298976, 4074362, 14770309, 14770310]; OGDHL [PMID 3298976, 4074362, 14770309, 14770310]; OXSM [PMID 911815, 1904693, 4424190, 6432599, 7690540, 7718542 and 27 more]; PAH [PMID 9450897, 10727395, 14770309, 14770310]; PEPD [PMID 2317925, 14580160, 14770309, 14770310, 15552267, 18340504]; PKLR [PMID 1296212, 3003500, 4762917, 4797019, 4822504, 5059882 and 3 more]; PKM [PMID 1296212, 3003500, 4762917, 4797019, 4822504, 5059882 and 3 more]; PLD2 [PMID 11182251, 14770309, 14770310]; PLPBP [PMID 14770309, 14770310]; PSPH [PMID 9188776, 9573387, 14770309, 14770310]; PTDSS1 [PMID 14770309, 14770310]; PTDSS2 [PMID 14770309, 14770310].
SLC7A5 catalyses a step that follows the step catalysed by SHMT1 [PMID 627563, 8505317, 8611185, 9038835, 14770309, 14770310]; SLC12A1 [PMID 7629105, 8640224, 10617769, 12657561, 12739168, 14770309 and 1 more]; SLC13A1 [PMID 10811962, 11161786, 14770309, 14770310]; SLC13A2 [PMID 8946005, 8967342, 12177002, 12445824, 14770309, 14770310]; SLC13A3 [PMID 10099705, 10794676, 14770309, 14770310]; SLC13A4 [PMID 10535998, 14770309, 14770310, 15607730]; SLC13A5 [PMID 8946005, 8967342, 12177002, 12445824, 14770309, 14770310]; SLC15A3 [PMID 12905028, 14770309, 14770310, 16289537, 17681807]; SLC15A4 [PMID 12905028, 14770309, 14770310, 16289537, 17681807]; SLC16A10 [PMID 11827462, 12634921, 14624363, 14770309, 14770310, 15659399 and 1 more]; SLC17A1 [PMID 8815811, 12750889, 12759754, 12811560, 14770309, 14770310]; SLC17A2 [PMID 8815811, 12750889, 12759754, 12811560, 14770309, 14770310]; SLC17A3 [PMID 8815811, 12750889, 12759754, 12811560, 14770309, 14770310]; SLC17A4 [PMID 8815811, 12750889, 12759754, 12811560, 14770309, 14770310]; SLC1A4 [PMID 11824937, 14502423, 14530974, 14770309, 14770310]; SLC1A5 [PMID 14530974, 14770309, 14770310]; SLC20A1 [PMID 8815811, 12750889, 12759754, 12811560, 14770309, 14770310]; SLC22A5 [PMID 10747860, 10891391, 10930503, 11133652, 11325958, 12719981 and 2 more]; SLC23A1 [PMID 10471399, 10556483, 10556521, 10631088, 14770309, 14770310 and 1 more]; SLC24A2 [PMID 9478004, 10484410, 10662833, 11294880, 12379639, 14770309 and 2 more]; SLC24A3 [PMID 9478004, 10484410, 10662833, 11294880, 12379639, 14770309 and 2 more]; SLC25A11 [PMID 14598172, 14770309, 14770310]; SLC25A15 [PMID 14598172, 14770309, 14770310]; SLC25A19 [PMID 9829974, 11311135, 11742806, 14770309, 14770310, 15280038 and 1 more]; SLC25A2 [PMID 14598172, 14770309, 14770310].
SLC7A5 catalyses a step that follows the step catalysed by SLC27A2 [PMID 10479480, 12856180, 14770309, 14770310, 15522816]; SLC27A3 [PMID 9878842, 12856180, 14770309, 14770310, 15522816]; SLC27A4 [PMID 9878842, 12856180, 14770309, 14770310, 15522816]; SLC27A5 [PMID 10479480, 12856180, 14770309, 14770310, 15522816]; SLC32A1 [PMID 12750892, 14770309, 14770310, 15383652]; SLC34A2 [PMID 8815811, 12750889, 12759754, 12811560, 14770309, 14770310]; SLC34A3 [PMID 8815811, 12750889, 12759754, 12811560, 14770309, 14770310]; SLC36A1 [PMID 11390972, 11959859, 14770309, 14770310]; SLC38A1 [PMID 1348489, 1376926, 7534987, 8954799, 10391915, 10747860 and 12 more]; SLC38A2 [PMID 1348489, 7534987, 8954799, 10747860, 10891391, 10930503 and 8 more]; SLC38A3 [PMID 10823827, 12845534, 14770309, 14770310, 18195088]; SLC38A4 [PMID 1348489, 1376926, 7534987, 8954799, 10391915, 10747860 and 12 more]; SLC38A5 [PMID 10823827, 12845534, 14770309, 14770310, 18195088]; SLC3A1 [PMID 10958334, 11546643, 14770309, 14770310, 18195088, 19184091]; SLC3A2 [PMID 200, 1348489, 1376926, 7534987, 8954799, 10391915 and 16 more]; SLC43A1 [PMID 12634921, 12930836, 14624363, 14770309, 14770310, 15659399 and 1 more]; SLC43A2 [PMID 11827462, 12634921, 12930836, 14624363, 14770309, 14770310 and 2 more]; SLC4A10 [PMID 14722772, 14770309, 14770310]; SLC4A7 [PMID 10993873, 11875267, 14722772, 14770309, 14770310]; SLC4A8 [PMID 14722772, 14770309, 14770310]; SLC5A1 [PMID 1372904, 2490366, 7537337, 7789985, 8063771, 8559252 and 10 more]; SLC5A10 [PMID 1372904, 1415574, 7537337, 7789985, 8282810, 11133510 and 5 more]; SLC5A11 [PMID 1372904, 7537337, 7789985, 12039040, 12133831, 12748858 and 3 more]; SLC5A12 [PMID 1372904, 1415574, 7537337, 7789985, 8282810, 11133510 and 5 more]; SLC5A2 [PMID 1372904, 1415574, 7537337, 7789985, 8282810, 11133510 and 5 more].
SLC7A5 catalyses a step that follows the step catalysed by SLC5A3 [PMID 1372904, 1415574, 2490366, 7537337, 7789985, 8063771 and 16 more]; SLC5A5 [PMID 1372904, 2490366, 7537337, 7789985, 8063771, 8559252 and 10 more]; SLC5A7 [PMID 11027560, 11068039, 12675135, 14770309, 14770310]; SLC5A9 [PMID 1372904, 1415574, 7537337, 7789985, 8282810, 11133510 and 6 more]; SLC6A1 [PMID 12719981, 14770309, 14770310]; SLC6A11 [PMID 12719981, 14770309, 14770310]; SLC6A12 [PMID 12719981, 14770309, 14770310]; SLC6A13 [PMID 12719981, 14770309, 14770310]; SLC6A14 [PMID 1348489, 1376926, 7534987, 8954799, 10391915, 10747860 and 15 more]; SLC6A2 [PMID 12719981, 14770309, 14770310]; SLC6A20 [PMID 14770309, 14770310, 15632147, 18195088, 18400692, 19657969]; SLC6A3 [PMID 12719981, 14770309, 14770310]; SLC6A4 [PMID 12719981, 14770309, 14770310]; SLC6A5 [PMID 12719981, 14770309, 14770310]; SLC6A6 [PMID 12719981, 14770309, 14770310]; SLC6A7 [PMID 12719981, 14770309, 14770310]; SLC6A8 [PMID 12719981, 14770309, 14770310]; SLC7A1 [PMID 1348489, 1376926, 7534987, 8954799, 10391915, 10747860 and 14 more]; SLC7A10 [PMID 10734121, 10863037, 14770309, 14770310]; SLC7A2 [PMID 1348489, 1376926, 7534987, 8954799, 10391915, 10747860 and 12 more]; SLC7A3 [PMID 1348489, 1376926, 7534987, 8954799, 10391915, 10747860 and 12 more]; SLC7A6 [PMID 11546643, 12634921, 14770309, 14770310, 18195088, 19035290]; SLC7A7 [PMID 11546643, 12634921, 14770309, 14770310, 18195088, 19035290]; SLC7A8 [PMID 200, 10574970, 10734121, 10863037, 12634921, 14770309 and 3 more]; SLC7A9 [PMID 10958334, 11546643, 14770309, 14770310, 18195088, 19184091].
SLC7A5 catalyses a step that follows the step catalysed by SLC8A2 [PMID 2484986, 12406570, 14770309, 14770310]; SLC9A1 [PMID 2536298, 2581505, 7631746, 7759094, 8199403, 8595899 and 5 more]; SLC9A2 [PMID 2536298, 2581505, 7631746, 7759094, 8199403, 8595899 and 5 more]; SLC9A3 [PMID 2536298, 2581505, 7631746, 7759094, 8199403, 8595899 and 5 more]; SLC9A4 [PMID 2536298, 2581505, 7631746, 7759094, 8199403, 8595899 and 5 more]; SUOX [PMID 7515853, 11125020, 14770309, 14770310]; THNSL1 [PMID 14770309, 14770310]; TMEM91 [PMID 14770309, 14770310]; TPP1 [PMID 3293467, 4778946, 6746633, 7171621, 14770309, 14770310]; TPSAB1 [PMID 1800960, 14770309, 14770310]; TPSB2 [PMID 1800960, 14770309, 14770310]; TPSD1 [PMID 1800960, 14770309, 14770310].
SLC7A5 catalyses a step that precedes the step catalysed by ABCA1 [PMID 200, 10574970, 12634921, 14770309, 14770310, 18195088 and 1 more]; ACE2 [PMID 10969042, 11384769, 11815627, 12634921, 14770309, 14770310 and 1 more]; ACY1 [PMID 9518469, 14770309, 14770310]; ACY3 [PMID 8252036, 10837925, 14770309, 14770310]; ALDH1A3 [PMID 6884990, 12810727, 14770309, 14770310]; ALDH3A1 [PMID 6884990, 12810727, 14770309, 14770310]; ALDH3B1 [PMID 6884990, 12810727, 14770309, 14770310]; ALDH3B2 [PMID 6884990, 12810727, 14770309, 14770310]; ARG1 [PMID 1008818, 2241902, 2515788, 14770309, 14770310]; ASL [PMID 3463959, 11747432, 12408190, 14770309, 14770310]; ASNS [PMID 2564390, 2886907, 14770309, 14770310]; ATG9B [PMID 14770309, 14770310, 18042542]; ATP1A1 [PMID 8833915, 9159180, 10456317, 14770309, 14770310]; ATP1A2 [PMID 8833915, 9159180, 10456317, 14770309, 14770310]; ATP1A3 [PMID 8833915, 9159180, 10456317, 14770309, 14770310]; ATP1A4 [PMID 8833915, 9159180, 10456317, 14770309, 14770310]; ATP1B1 [PMID 8833915, 9159180, 10456317, 14770309, 14770310]; ATP1B2 [PMID 8833915, 9159180, 10456317, 14770309, 14770310]; ATP1B3 [PMID 8833915, 9159180, 10456317, 14770309, 14770310]; ATP1B4 [PMID 8833915, 9159180, 10456317, 14770309, 14770310]; BAAT [PMID 11980911, 14770309, 14770310]; BCAT1 [PMID 6933702, 9165094, 12634921, 14770309, 14770310, 19035290]; BCKDHB [PMID 14770309, 14770310]; CAD [PMID 6469715, 10347152, 14770309, 14770310]; CDO1 [PMID 14514920, 14770309, 14770310].
SLC7A5 catalyses a step that precedes the step catalysed by CLTRN [PMID 14770309, 14770310, 15632147, 18195088, 18400692, 19657969]; CNDP1 [PMID 4919261, 6993048, 12473676, 14770309, 14770310, 20178671]; CNDP2 [PMID 964683, 4074331, 4919261, 6993048, 12473676, 14770309 and 2 more]; CPA1 [PMID 1309362, 1800960, 12634921, 14770309, 14770310, 19035290]; CPA2 [PMID 1309362, 1800960, 12634921, 14770309, 14770310, 19035290]; CPA6 [PMID 1309362, 1800960, 12634921, 14770309, 14770310, 19035290]; CTPS2 [PMID 14770309, 14770310]; CYB5R1 [PMID 7515853, 11125020, 14770309, 14770310]; CYB5R3 [PMID 7515853, 11125020, 14770309, 14770310]; DPEP1 [PMID 964683, 4074331, 14770309, 14770310]; ENPP1 [PMID 3741411, 6884990, 10884298, 12239217, 12543708, 14770309 and 2 more]; FAM227B [PMID 448355, 487087, 14770309, 14770310]; FASN [PMID 1904693, 4424190, 6432599, 7690540, 7718542, 9751058 and 23 more]; GALK1 [PMID 448355, 487087, 14770309, 14770310]; GATM [PMID 3800397, 8547310, 14770309, 14770310]; GCLC [PMID 14770309, 14770310]; GCLM [PMID 14770309, 14770310]; GFPT1 [PMID 1460020, 10198162, 11842094, 14770309, 14770310]; GFPT2 [PMID 1460020, 10198162, 11842094, 14770309, 14770310]; GGT1 [PMID 14770309, 14770310, 15469854]; GMPS [PMID 14770309, 14770310]; GNMT [PMID 10843803, 11810299, 14770309, 14770310]; GOT1 [PMID 7113743, 14770309, 14770310, 15189131]; GPT [PMID 11863375, 14770309, 14770310]; GPT2 [PMID 11863375, 14770309, 14770310].
SLC7A5 catalyses a step that precedes the step catalysed by GSS [PMID 14770309, 14770310]; HAL [PMID 8530107, 14770309, 14770310]; HDC [PMID 14466899, 14770309, 14770310]; LAP3 [PMID 1908238, 1931152, 14770309, 14770310]; MAT1A [PMID 14770309, 14770310]; MAT2A [PMID 14770309, 14770310]; MAT2B [PMID 14770309, 14770310]; NADSYN1 [PMID 14770309, 14770310]; NME1 [PMID 1296212, 3003500, 4762917, 4797019, 4822504, 5059882 and 3 more]; NME1-NME2 [PMID 1296212, 3003500, 4762917, 4797019, 4822504, 5059882 and 3 more]; NME2 [PMID 1296212, 3003500, 4762917, 4797019, 4822504, 5059882 and 3 more]; NME3 [PMID 1296212, 3003500, 4762917, 4797019, 4822504, 5059882 and 3 more]; NME4 [PMID 1296212, 3003500, 4762917, 4797019, 4822504, 5059882 and 3 more]; NME5 [PMID 1296212, 3003500, 4762917, 4797019, 4822504, 5059882 and 3 more]; NME6 [PMID 1296212, 3003500, 4762917, 4797019, 4822504, 5059882 and 3 more]; NME7 [PMID 1296212, 3003500, 4762917, 4797019, 4822504, 5059882 and 3 more]; NOS3 [PMID 7515611, 7545544, 7558036, 14770309, 14770310, 18042542]; NUDT12 [PMID 3741411, 6884990, 10884298, 12239217, 12543708, 14770309 and 2 more]; ODC1 [PMID 2317811, 14770309, 14770310]; OXSM [PMID 1904693, 4424190, 6432599, 7690540, 7718542, 9751058 and 23 more]; PEPD [PMID 2317925, 14580160, 14770309, 14770310, 15552267, 18340504]; PKLR [PMID 1296212, 3003500, 4762917, 4797019, 4822504, 5059882 and 3 more]; PKM [PMID 1296212, 3003500, 4762917, 4797019, 4822504, 5059882 and 3 more]; PLD2 [PMID 11182251, 14770309, 14770310]; PLPBP [PMID 14770309, 14770310].
SLC7A5 catalyses a step that precedes the step catalysed by PPAT [PMID 8106516, 8380692, 9108165, 14770309, 14770310]; PPCS [PMID 14770309, 14770310]; PRODH2 [PMID 10192398, 11458019, 14770309, 14770310]; PTDSS1 [PMID 14770309, 14770310]; PTDSS2 [PMID 14770309, 14770310]; RPL36A [PMID 11923312, 12906824, 14770309, 14770310, 15893380]; SDS [PMID 2674117, 12361482, 14770309, 14770310]; SHMT1 [PMID 8505317, 8611185, 9038835, 14770309, 14770310]; SLC12A1 [PMID 7629105, 8640224, 10617769, 12657561, 12739168, 14770309 and 1 more]; SLC13A1 [PMID 10811962, 11161786, 14770309, 14770310]; SLC13A2 [PMID 8946005, 8967342, 12177002, 12445824, 14770309, 14770310]; SLC13A3 [PMID 10099705, 10794676, 14770309, 14770310]; SLC13A4 [PMID 10535998, 14770309, 14770310, 15607730]; SLC13A5 [PMID 8946005, 8967342, 12177002, 12445824, 14770309, 14770310]; SLC16A10 [PMID 11827462, 12634921, 14624363, 14770309, 14770310, 15659399 and 1 more]; SLC17A1 [PMID 8815811, 12750889, 12759754, 12811560, 14770309, 14770310]; SLC17A2 [PMID 8815811, 12750889, 12759754, 12811560, 14770309, 14770310]; SLC17A3 [PMID 8815811, 12750889, 12759754, 12811560, 14770309, 14770310]; SLC17A4 [PMID 8815811, 12750889, 12759754, 12811560, 14770309, 14770310]; SLC1A4 [PMID 11824937, 14502423, 14530974, 14770309, 14770310]; SLC1A5 [PMID 14530974, 14770309, 14770310]; SLC20A1 [PMID 8815811, 12750889, 12759754, 12811560, 14770309, 14770310]; SLC22A5 [PMID 10747860, 10891391, 10930503, 11133652, 11325958, 12719981 and 2 more]; SLC23A1 [PMID 10471399, 10556483, 10556521, 10631088, 14770309, 14770310 and 1 more]; SLC24A2 [PMID 9478004, 10484410, 10662833, 11294880, 12379639, 14770309 and 2 more].
SLC7A5 catalyses a step that precedes the step catalysed by SLC24A3 [PMID 9478004, 10484410, 10662833, 11294880, 12379639, 14770309 and 2 more]; SLC25A11 [PMID 14598172, 14770309, 14770310]; SLC25A15 [PMID 14598172, 14770309, 14770310]; SLC25A2 [PMID 14598172, 14770309, 14770310]; SLC27A2 [PMID 10479480, 12856180, 14770309, 14770310, 15522816]; SLC27A3 [PMID 9878842, 12856180, 14770309, 14770310, 15522816]; SLC27A4 [PMID 9878842, 12856180, 14770309, 14770310, 15522816]; SLC27A5 [PMID 10479480, 12856180, 14770309, 14770310, 15522816]; SLC32A1 [PMID 12750892, 14770309, 14770310, 15383652]; SLC34A2 [PMID 8815811, 12750889, 12759754, 12811560, 14770309, 14770310]; SLC34A3 [PMID 8815811, 12750889, 12759754, 12811560, 14770309, 14770310]; SLC36A1 [PMID 11390972, 11959859, 14770309, 14770310]; SLC38A1 [PMID 1348489, 1376926, 7534987, 8954799, 10391915, 10747860 and 12 more]; SLC38A2 [PMID 1348489, 7534987, 8954799, 10747860, 10891391, 10930503 and 8 more]; SLC38A3 [PMID 10823827, 12845534, 14770309, 14770310, 18195088]; SLC38A4 [PMID 1348489, 1376926, 7534987, 8954799, 10391915, 10747860 and 12 more]; SLC38A5 [PMID 10823827, 12845534, 14770309, 14770310, 18195088]; SLC3A1 [PMID 10958334, 11546643, 14770309, 14770310, 18195088, 19184091]; SLC3A2 [PMID 200, 1348489, 1376926, 7534987, 8954799, 10391915 and 16 more]; SLC43A1 [PMID 12634921, 12930836, 14624363, 14770309, 14770310, 15659399 and 1 more]; SLC43A2 [PMID 11827462, 12634921, 12930836, 14624363, 14770309, 14770310 and 2 more]; SLC4A10 [PMID 14722772, 14770309, 14770310]; SLC4A7 [PMID 10993873, 11875267, 14722772, 14770309, 14770310]; SLC4A8 [PMID 14722772, 14770309, 14770310]; SLC5A1 [PMID 1372904, 2490366, 7537337, 7789985, 8063771, 8559252 and 10 more].
SLC7A5 catalyses a step that precedes the step catalysed by SLC5A10 [PMID 1372904, 1415574, 7537337, 7789985, 8282810, 11133510 and 5 more]; SLC5A11 [PMID 1372904, 7537337, 7789985, 12039040, 12133831, 12748858 and 3 more]; SLC5A12 [PMID 1372904, 1415574, 7537337, 7789985, 8282810, 11133510 and 5 more]; SLC5A2 [PMID 1372904, 1415574, 7537337, 7789985, 8282810, 11133510 and 5 more]; SLC5A3 [PMID 1372904, 1415574, 2490366, 7537337, 7789985, 8063771 and 16 more]; SLC5A5 [PMID 1372904, 2490366, 7537337, 7789985, 8063771, 8559252 and 10 more]; SLC5A7 [PMID 11027560, 11068039, 12675135, 14770309, 14770310]; SLC5A9 [PMID 1372904, 1415574, 7537337, 7789985, 8282810, 11133510 and 6 more]; SLC6A1 [PMID 12719981, 14770309, 14770310]; SLC6A11 [PMID 12719981, 14770309, 14770310]; SLC6A12 [PMID 12719981, 14770309, 14770310]; SLC6A13 [PMID 12719981, 14770309, 14770310]; SLC6A14 [PMID 1348489, 1376926, 7534987, 8954799, 10391915, 10747860 and 15 more]; SLC6A2 [PMID 12719981, 14770309, 14770310]; SLC6A20 [PMID 14770309, 14770310, 15632147, 18195088, 18400692, 19657969]; SLC6A3 [PMID 12719981, 14770309, 14770310]; SLC6A4 [PMID 12719981, 14770309, 14770310]; SLC6A5 [PMID 12719981, 14770309, 14770310]; SLC6A6 [PMID 8010975, 12719981, 14770309, 14770310]; SLC6A7 [PMID 12719981, 14770309, 14770310]; SLC6A8 [PMID 12719981, 14770309, 14770310]; SLC7A1 [PMID 1348489, 1376926, 7534987, 8954799, 10391915, 10747860 and 14 more]; SLC7A10 [PMID 10734121, 10863037, 14770309, 14770310]; SLC7A2 [PMID 1348489, 1376926, 7534987, 8954799, 10391915, 10747860 and 12 more]; SLC7A3 [PMID 1348489, 1376926, 7534987, 8954799, 10391915, 10747860 and 12 more].
SLC7A5 catalyses a step that precedes the step catalysed by SLC7A6 [PMID 11546643, 12634921, 14770309, 14770310, 18195088, 19035290]; SLC7A7 [PMID 11546643, 12634921, 14770309, 14770310, 18195088, 19035290]; SLC7A8 [PMID 200, 10574970, 10734121, 10863037, 12634921, 14770309 and 3 more]; SLC7A9 [PMID 10958334, 11546643, 14770309, 14770310, 18195088, 19184091]; SLC8A2 [PMID 2484986, 12406570, 14770309, 14770310]; SLC9A1 [PMID 2536298, 2581505, 7631746, 7759094, 8199403, 8595899 and 5 more]; SLC9A2 [PMID 2536298, 2581505, 7631746, 7759094, 8199403, 8595899 and 5 more]; SLC9A3 [PMID 2536298, 2581505, 7631746, 7759094, 8199403, 8595899 and 5 more]; SLC9A4 [PMID 2536298, 2581505, 7631746, 7759094, 8199403, 8595899 and 5 more]; SLC9A7 [PMID 11279194, 14770309, 14770310, 15522866]; SLC9A8 [PMID 11279194, 14770309, 14770310, 15522866]; SPTLC1 [PMID 14770309, 14770310]; SPTLC2 [PMID 14770309, 14770310]; SUOX [PMID 7515853, 11125020, 14770309, 14770310]; TDO2 [PMID 8666386, 14770309, 14770310, 18027945, 18370401]; TMEM91 [PMID 14770309, 14770310]; TPH1 [PMID 7986090, 10727395, 12379098, 14770309, 14770310]; TPH2 [PMID 10727395, 12379098, 12511643, 14770309, 14770310, 19816759]; TPP1 [PMID 3293467, 4778946, 6746633, 7171621, 14770309, 14770310]; TPSAB1 [PMID 1800960, 12634921, 14770309, 14770310, 19035290]; TPSB2 [PMID 1800960, 12634921, 14770309, 14770310, 19035290]; TPSD1 [PMID 1800960, 12634921, 14770309, 14770310, 19035290]; TYR [PMID 5294951, 6814365, 12634921, 19035290].
SLC7A5 controls transport of the chemical L-alanine [PMID 14770309, 14770310]; L-argininium(1+) [PMID 14770309, 14770310]; L-asparagine [PMID 14770309, 14770310]; L-citrulline [PMID 14770309, 14770310]; L-cysteine [PMID 14770309, 14770310]; L-dopa [PMID 12634921, 19035290]; L-glutamine [PMID 14770309, 14770310]; L-histidine [PMID 14770309, 14770310]; L-homoserine [PMID 14770309, 14770310]; L-isoleucine [PMID 12634921, 14770309, 14770310, 19035290]; L-leucine [PMID 12634921, 14770309, 14770310, 19035290]; L-lysinium(1+) [PMID 14770309, 14770310]; L-methionine [PMID 14770309, 14770310]; L-phenylalanine [PMID 14770309, 14770310]; L-proline [PMID 14770309, 14770310]; L-serine [PMID 14770309, 14770310]; L-threonine [PMID 14770309, 14770310]; L-tryptophan [PMID 14770309, 14770310]; L-tyrosine [PMID 14770309, 14770310]; L-valine [PMID 12634921, 14770309, 14770310, 19035290]; Sodium [PMID 14770309, 14770310]; glycine [PMID 14770309, 14770310]; ornithine [PMID 14770309, 14770310].
SLC7A5 is in a complex with SLC3A2 [PMID 9751058, 14681455, 30867591, 33758168].